A drug

Properties
- Formula: C12H10N2O3S
- Exact mass: 262.0412
- Mol weight: 262.29

Efficacy
- Antiallergic

Name of this drug: Tiacrilast (USAN/INN)
KEGG drug D06123

Comment
- Chemical structure group: DG02905

Cross-references
- CAS: 78299-53-3
- PubChem: 47207781
- LigandBox: D06123
- NIKKAJI: J22.781A
